Text mining of the figure suggests these Homo sapiens genes: TBP, BAX, CASP3, MTOR

Caption: TBP-2 regulates autophagy and apoptosis of HLECs under oxidative stress. Under oxidative stress reduced by ROS, overexpressed TBP-2 can disrupt Trx-ASK1 binding complexes to suppress Trx bioavailability, and in the meantime, raise Bax/Bcl-2 ratio and caspase3/7 activity to activate the ASK1 death pathway to apoptosis. On the other hand, TBP-2 inhibits Akt/Bcl-xL signaling by mTOR independence to facilitate the initial stage of autophagy.
Paper: The Function of Thioredoxin-Binding Protein-2 (TBP-2) in Different Diseases. Jianghua Hu, et al. Oxid Med Cell Longev. 2018;2018:4582130. PMC5954861, F6
Pathway figure: TBP-2 regulates autophagy and apoptosis of HLECs under oxidative stress
